Pathway: flavonoid biosynthesis
Organism: Ipomoea purpurea (Common morning glory) (Pharbitis purpurea)

Class: Secondary metabolite biosynthesis

Member: Chalcone--flavanone isomerase, gene CHI, UniProt O22604, EC 5.5.1.6
  a chalcone = a flavanone.
Member: Chalcone synthase A, gene CHSA, UniProt P48397, EC 2.3.1.74
  (E)-4-coumaroyl-CoA + 3 malonyl-CoA + 3 H(+) = 2',4,4',6'-tetrahydroxychalcone + 3 CO2 + 4 CoA [RHEA:11128]
Member: Chalcone synthase B, gene CHSB, UniProt P48398, EC 2.3.1.74
  (E)-4-coumaroyl-CoA + 3 malonyl-CoA + 3 H(+) = 2',4,4',6'-tetrahydroxychalcone + 3 CO2 + 4 CoA [RHEA:11128]
  Function: The primary product of this enzyme is 4,2',4',6'-tetrahydroxychalcone (also termed naringenin-chalcone or chalcone) which can under specific conditions spontaneously isomerize into naringenin.
Member: Chalcone synthase C, gene CHSC, UniProt P48399, EC 2.3.1.74
  (E)-4-coumaroyl-CoA + 3 malonyl-CoA + 3 H(+) = 2',4,4',6'-tetrahydroxychalcone + 3 CO2 + 4 CoA [RHEA:11128]
Member: Chalcone synthase E, gene CHSE, UniProt O22047, EC 2.3.1.74
  (E)-4-coumaroyl-CoA + 3 malonyl-CoA + 3 H(+) = 2',4,4',6'-tetrahydroxychalcone + 3 CO2 + 4 CoA [RHEA:11128]
  Function: The primary product of this enzyme is 4,2',4',6'-tetrahydroxychalcone (also termed naringenin-chalcone or chalcone) which can under specific conditions spontaneously isomerize into naringenin.
